Relations of Homo sapiens RNF216P1 in Comparative Toxicogenomics Database, through Pathway Commons

RNF216P1 is affected by benzo[a]pyrene [PMID 27901495]; dioxygen [PMID 24236059]; doxorubicin [PMID 29803840]; sunitinib [PMID 31533062].